MNXR151421: RX:glutathione R-transferase

Reaction: glutathione (MNXM490899) + RX = HX (MNXM727921) + R-S-Glutathione (MNXM734337)
Not balanced or not checked.
Compounds:
- glutathione (MNXM490899; chebi:57925), C10H16N3O6S, charge -1, SMILES [NH3+][C@@H](CCC(=O)N[C@@H](CS)C(=O)NCC(=O)[O-])C(=O)[O-]
- RX (named as in the source reaction)
- HX (MNXM727921; seedM:cpd11844)
- R-S-Glutathione (MNXM734337; seedM:cpd12076), C10H15N3O6S*, charge -1, SMILES [*]SC[C@H](NC(=O)CC[C@H]([NH3+])C(=O)[O-])C(=O)NCC(=O)[O-]
EC numbers: 2.5.1.18 (glutathione transferase)

The same reaction in each source database:
- ModelSEED rxn06401 (RX:glutathione R-transferase; R03522): GSH + RX = HX + R-S-Glutathione
